Possible Homo sapiens genes, matched automatically to the figure's text: PTK2, VAV2, RAC1

Caption: In the presence of vimentin, VAV2 is phosphorylated at Y142 and localizes to the focal adhesions with FAK and vimentin. Phosphorylated VAV2 activates Rac1, which allows FAK activation at the focal adhesions.
Paper: Vimentin regulates lung cancer cell adhesion through a VAV2-Rac1 pathway to control focal adhesion kinase activity. Lauren S. Havel, et al. Oncogene. 2015 Apr 9;34(15):1979-1990. PMC4245398, F8
Pathway figure: Vimentin regulates lung cancer cell adhesion through a VAV2-Rac1 pathway to control focal adhesion kinase activity
